A drug group

This drug group is Liquid paraffin.
KEGG drug group DG00067

[Members]
  D05042  Mineral oil (USP); Liquid paraffin (JP18)  <JP>
  D05043  Light liquid paraffin (JP18); Mineral oil, light (NF)

[Comment]
  ATC code: A06AA01
